Cadmium
Dicentrarchus labrax, Comparative Toxicogenomics Database, MeSH D002104

Cadmium results in decreased activity of protein:
- ACHE, CAT (PMID 16828738)
